Relations of Homo sapiens CRYZ in Comparative Toxicogenomics Database, through Pathway Commons
This database curates links between chemicals and genes. Its gene-to-gene pairs are inferred by rule, often only because both genes are linked to the same chemical, so the cited papers may not show a direct effect.

CRYZ has its expression controlled by FGF2 [PMID 37664457]; TP53 [PMID 17982676].
CRYZ is affected by 2,3,7,8-tetrachlorodibenzodioxine [PMID 12377990, 21215274]; 2,4,6-tribromophenol [PMID 31675489]; 2-methylcholine [PMID 21179406]; 3,3',5,5'-tetrabromobisphenol A [PMID 31675489]; 4,4'-sulfonyldiphenol [PMID 34186270]; 4-hydroxynon-2-enal [PMID 12419474]; 5-fluorouracil [PMID 17982676]; Bisphenol B [PMID 34186270]; CGP 52608 [PMID 28238834]; Copper [PMID 20971185]; Cuprizon [PMID 34122009]; Lactic Acid [PMID 30851411]; N,N,N',N'-tetrakis(2-pyridylmethyl)ethylenediamine [PMID 12888634]; Zinc deficiency [PMID 22171008]; aflatoxin B1 [PMID 20106945, 27153756]; all-trans-retinoic acid [PMID 33167477]; aristolochic acid A [PMID 33212167]; benzatropine [PMID 34122009]; benzo[a]pyrene [PMID 27901495, 32234424]; bisphenol A [PMID 31675489]; bisphenol F [PMID 34186270]; cadmium dichloride [PMID 24527689]; cannabidiol [PMID 34122009]; cobalt dichloride [PMID 19376846, 24386269]; cyclosporin A [PMID 20106945, 22147139].
CRYZ is affected by dicrotophos [PMID 28302478]; doxorubicin [PMID 29803840]; hydrogen peroxide [PMID 20044591]; ivermectin [PMID 32959892]; methylmercury chloride [PMID 28001369]; paracetamol [PMID 21420995, 29067470]; perfluorooctane-1-sulfonic acid [PMID 27153767]; phenobarbital [PMID 19159669]; picoxystrobin [PMID 33512557]; rotenone [PMID 33512557]; sodium arsenite [PMID 29301061]; sunitinib [PMID 31533062]; tetrahydropalmatine [PMID 20109541]; thapsigargin [PMID 19442820, 22378314]; valproic acid [PMID 19101580, 28001369, 29154799].
CRYZ is in a complex with RORA.